MNXR132882: methylamine dehydrogenase (amicyanin)

Reaction: Reduced acceptor (MNXM1102420) + formaldehyde (MNXM1364673) + NH4(+) (MNXM729302) = methylamine (MNXM255) + Acceptor (MNXM8975) + H2O (WATER)
Not balanced or not checked.
Compounds:
- Reduced acceptor (MNXM1102420; sabiorkM:3063)
- formaldehyde (MNXM1364673; chebi:16842), CH2O, charge 0, SMILES [H]C([H])=O
- NH4(+) (MNXM729302; chebi:28938), H4N, charge 1, SMILES [H][N+]([H])([H])[H]
- methylamine (MNXM255; chebi:59338), CH6N, charge 1, SMILES [H]C([H])([H])[N+]([H])([H])[H]
- Acceptor (MNXM8975; keggC:C00028)
- H2O (WATER; mnx:WATER), H2O, charge 0, SMILES [H]O[H]
EC numbers: 1.4.9.1 (methylamine dehydrogenase (amicyanin))

The same reaction in each source database:
- SABIO-RK 6691: H2O + Methylamine + Acceptor = NH3 + Formaldehyde + Reduced acceptor
